Organism: Tolumonas auensis (strain DSM 9187 / NBRC 110442 / TA 4)

Member: Pimeloyl-[acyl-carrier protein] methyl ester esterase, gene bioH (Tola_0513), UniProt C4LA13, EC 3.1.1.85
  6-carboxyhexanoyl-[ACP] methyl ester + H2O = 6-carboxyhexanoyl-[ACP] + methanol + H(+) [RHEA:42700]
  Location: Cytoplasm
  Evidence for the pathway: by sequence model

Sub-pathway: biotin from 7,8-diaminononanoate
Step 1 of 2: ATP-dependent dethiobiotin synthetase BioD, gene bioD (Tola_1100), UniProt C4LDD0, EC 6.3.3.3
  (7R,8S)-7,8-diammoniononanoate + CO2 + ATP = (4R,5S)-dethiobiotin + ADP + phosphate + 3 H(+) [RHEA:15805]
  Cofactors: Mg(2+)
  Location: Cytoplasm
  Function: Catalyzes a mechanistically unusual reaction, the ATP-dependent insertion of CO2 between the N7 and N8 nitrogen atoms of 7,8-diaminopelargonic acid (DAPA, also called 7,8-diammoniononanoate) to form a ureido ring.
  Evidence for the pathway: by sequence model

Pathway: biotin biosynthesis (cofactor biosynthesis) in Tolumonas auensis (strain DSM 9187 / NBRC 110442 / TA 4).
